Relations of Homo sapiens H2BW1 in Comparative Toxicogenomics Database, through Pathway Commons

H2BW1 is affected by Resveratrol [PMID 23557933]; benzo[a]pyrene [PMID 27901495]; bisphenol A [PMID 31601247]; endosulfan [PMID 26615145]; fulvestrant [PMID 31601247]; valproic acid [PMID 29154799].